Candidate Homo sapiens genes, from OCR of the figure and alias matching: TLR2, IL1B, BID

Caption: Ischemic stroke initiates cell death mechanisms in brain cells following an acute depletion of blood flow, resulting in the formation of an infarct core. ATP production is decreased due to impaired glycolysis and oxidative phosphorylation. The reduced production of ATP results in Na+ influx due to failure of ATP-dependent Na+ pumps. At neuronal pre-synaptic terminals, the failure of ATP-pumps causes anoxic depolarization and opening of voltage-gated Ca2+ channels which allows influx of Ca2+, inducing uncontrolled glutamate release. Function of the ATP-dependent glutamate uptake transporter is also impaired, causing accumulation of glutamate at the synaptic cleft, which continues to activate Ca2+ channels on post-synaptic neurons and results in excitotoxicity. This acute increase in intracellular Ca2+, along with acidotic toxicity and increased Na+ influx, results in cell swelling a characteristic of the osmotic movement of water, which contributes to necrosis. High levels of intracellular Ca2+ triggers degradative enzymes and production of reactive oxygen species (ROS), which degrade key membrane and cytoskeletal proteins, lipids and nucleic acids. This also contributes to necrosis as well as the release of DAMPS (damage associated molecular patterns) molecules from the infarct core region. In the region of the penumbra, where limited blood is supplied collaterally, the DAMPS released from the infarct core region may activate surface receptors on glial cells and neurons, initiating signaling cascades such as MAPK and NF-κB, resulting in a positive feedback cycle that further accumulates chemokines and cytokines produced through the inflammasome pathway. The inflammasome complex cleaves pro-caspase-1, making it the executioner of pyroptosis and converting interleukins 1β and 18 to their mature forms, which are then secreted to trigger paracrine and autocrine signaling. The increase in intracellular Ca2+ recruits the apoptotic proteins Bax and Bak to the mitochondrial outer membrane, thus compromising the mitochondrial membrane potential and mediating release of cytochrome-C (Cyt-C). Cyt-C forms an apoptosome complex in conjunction with other pro-apoptotic proteins to execute apoptosis by cleaving pro-caspase-9, which in turn cleaves pro-caspase-3 to cleaved caspase-3. Alternatively, activation of the tumor necrosis factor receptor (TNFR) by TNF activates pro-caspase-8, impacting mitochondrial integrity by converting the pro-apoptotic protein Bid to its active truncated form. Then, in combination with cleaved caspase-1 from the inflammasome pathway, it initiates apoptosis via production of cleaved caspase-3, an executioner caspase of apoptosis.
Paper: Notch signaling and neuronal death in stroke. Thiruma V. Arumugam, et al. Prog Neurobiol. 2018 Jun-Aug;165-167:103-116. PMC6100747, F1
Pathway figure: Ischemic stroke initiates cell death mechanisms in brain cells following an acute depletion of blood flow, resulting in the formation of an infarct core
